A KEGG ortholog group

[Reactions catalysed]
(S)-3-Acetyloctanal + Amino acid <=> 2-Methyl-3-n-amyl-dihydropyrrole + 2-Oxo acid (R11672)

[Pathways]
Prodigiosin biosynthesis (map00333)
Metabolic pathways (map01100)
Biosynthesis of secondary metabolites (map01110)

[Modules]
Prodigiosin biosynthesis, L-proline => prodigiosin (M00837)

The ortholog described above: 3-acetyloctanal aminotransferase
KEGG ortholog K21778
Symbol: pigE
EC: 2.6.1.-

[Cross-references]
COG: COG4992

[References]
Williamson NR et al. Biosynthesis of the red antibiotic, prodigiosin, in Serratia: identification of a novel 2-methyl-3-n-amyl-pyrrole (MAP) assembly pathway, definition of the terminal condensing enzyme, and implications for undecylprodigiosin biosynthesis in Streptomyces. Mol Microbiol 56:971-89 (2005) doi:10.1111/j.1365-2958.2005.04602.x
Harris AK et al. The Serratia gene cluster encoding biosynthesis of the red antibiotic, prodigiosin, shows species- and strain-dependent genome context variation. Microbiology 150:3547-60 (2004) doi:10.1099/mic.0.27222-0
